Work flow for identification of circular RNA candidates in context of non-muscle-invasive bladder cancer subtypes
Back-Splicing Transcript Isoforms (Circular RNAs) Affect Biologically Relevant Pathways and Offer an Additional Layer of Information to Stratify NMIBC Patients. Anshita Goel, et al. Front Oncol. 2020;10:812. PMC7326039, F1

Work flow for identification of circular RNA candidates in context of non-muscle-invasive bladder cancer subtypes. Using 58 patient tumor tissue samples across G1, G2, and G3 tumor grades for NMIBC and additionally 6 MIBC samples, total RNA-sequencing was performed using Illumina platform. Coordinate boundaries for circular RNA candidates were in-silico reconstructed using DCC algorithm. For each circular RNA candidate, simultaneous evidence for back-spicing and linear splicing (circular RNA count and linear RNA count, respectively) were quantified which were then used to calculate the circular-to-linear ratio for each candidate. These ratios were then subjected to differential expression statistics using the limma BioConductor package. The differentially expressed circular RNAs across the tumor grade subtypes were then used for pathway analysis based on the host gene name. Further the circular RNA sequence body was checked for harboring potential miRNA target sites using TargetScan database.
